PKMYT1
Mus musculus, iPTMnet

Note: the organism is that of the substrates

Substrates (phosphorylation sites) (1):
- Cdk1 (cyclin dependent kinase 1): Y15 (UniProt); PMID 16169490
